THOC2 mutation
KEGG variant 57187v1, Homo sapiens
Type: Loss of function
Gene: THOC2  THO complex subunit 2 isoform 1

Variations:
  mutations; OmimVar: 300395

Networks:
  Spliceosome (nt06547)

Diseases:
  X-linked intellectual developmental disorder (H00480)
  Arthrogryposis multiplex congenita (H02299)

References:
  Kumar R et al. THOC2 Mutations Implicate mRNA-Export Pathway in X-Linked Intellectual Disability. Am J Hum Genet 97:302-10 (2015) doi:10.1016/j.ajhg.2015.05.021
  Tamhankar V et al. Novel Consensus Splice Site Pathogenic Variation in THOC2 Gene Leads to Recurrent Arthrogryposis Multiplex Congenita Phenotype: A Case Report. Cureus 13:e19682 (2021) doi:10.7759/cureus.19682
